TFG2 (SGD:S000003237)
GO-CAM causal activity model. Organism: Saccharomyces cerevisiae S288C.

Annotated activities:
- TFG2 has RNA polymerase II complex binding [direct assay: PMID 14749386]
- TFG2 acts in transcriptional start site selection at RNA polymerase II promoter [mutant phenotype: PMID 15572698]
- TFG2 acts in transcription initiation at RNA polymerase II promoter [direct assay: PMID 18362165]
- TFG2 acts in transcription elongation by RNA polymerase II [direct assay: PMID 18362165]
Other statements:
- TFG2 (part of transcription factor TFIIF complex) [direct assay: PMID 12242279]